Curated chemical-gene interactions, Comparative Toxicogenomics Database
Organism: Rattus norvegicus

The compound results in decreased expression of protein:
- Mmp9, Serpine1, Timp1 (PMID 21051829)
- Agt (PMID 12411096)

The compound results in decreased expression of mRNA:
- Mmp9, Serpine1, Timp1 (PMID 21051829)

The compound affects the expression of mRNA:
- Nos3, Pde1a, Pde1c (PMID 18209565)

The compound affects the expression of protein:
- Nos3, Pde1a, Pde1c (PMID 18209565)

The compound results in increased expression of mRNA:
- Kl (PMID 21051829)

The compound results in increased expression of protein:
- Kl (PMID 21051829)

Interactions in context:
- the compound inhibits the reaction [Puromycin Aminonucleoside results in increased expression of BMPR2 mRNA] (PMID 17803470)
- [Valsartan co-treated with the compound] results in decreased expression of MMP9 mRNA (PMID 21051829)
- [Valsartan co-treated with the compound] results in decreased expression of MMP9 protein (PMID 21051829)
- [Valsartan co-treated with the compound] results in decreased expression of SERPINE1 mRNA (PMID 21051829)
- [Valsartan co-treated with the compound] results in decreased expression of SERPINE1 protein (PMID 21051829)
- the compound inhibits the reaction [SLC15A2 protein results in increased uptake of glycylsarcosine] (PMID 18713951)
- [Valsartan co-treated with the compound] results in decreased expression of TIMP1 mRNA (PMID 21051829)
- [Valsartan co-treated with the compound] results in decreased expression of TIMP1 protein (PMID 21051829)

Effects on cell and tissue processes:
- the compound results in decreased apoptotic process, in Myocytes, Cardiac (PMID 12411096)
- the compound results in increased creatinine metabolic process, in Serum (PMID 21051829)
- the compound results in decreased regulation of blood pressure, in Cardiovascular System (PMID 12411096)
- the compound results in decreased regulation of organ growth, in Heart Ventricles (PMID 12411096)

Compound: Fosinopril (MeSH D017328)
